Pathway: chorismate biosynthesis
Organism: Catharanthus roseus (Madagascar periwinkle) (Vinca rosea)

Class: Metabolic intermediate biosynthesis

Sub-pathway: chorismate from D-erythrose 4-phosphate and phosphoenolpyruvate
Step 1 of 7: Probable phospho-2-dehydro-3-deoxyheptonate aldolase, chloroplastic, gene DHS1, UniProt A0MH68, EC 2.5.1.54
  D-erythrose 4-phosphate + phosphoenolpyruvate + H2O = 7-phospho-2-dehydro-3-deoxy-D-arabino-heptonate + phosphate [RHEA:14717]
  Location: Plastid, chloroplast
